Organism: Bradyrhizobium sp. (strain BTAi1 / ATCC BAA-1182)

Member: Phosphate acyltransferase, gene plsX (BBta_4632), UniProt A5EKG6, EC 2.3.1.274
  a fatty acyl-[ACP] + phosphate = an acyl phosphate + holo-[ACP] [RHEA:42292]
  Location: Cytoplasm
  Evidence for the pathway: by sequence model
Member: Glycerol-3-phosphate acyltransferase, gene plsY (BBta_4727), UniProt A5EKR0, EC 2.3.1.275
  an acyl phosphate + sn-glycerol 3-phosphate = a 1-acyl-sn-glycero-3-phosphate + phosphate [RHEA:34075]
  Location: Cell inner membrane; Multi-pass membrane protein
  Function: Catalyzes the transfer of an acyl group from acyl-phosphate (acyl-PO(4)) to glycerol-3-phosphate (G3P) to form lysophosphatidic acid (LPA). This enzyme utilizes acyl-phosphate as fatty acyl donor, but not acyl-CoA or acyl-ACP.
  Evidence for the pathway: by sequence model

Pathway: phospholipid metabolism (lipid metabolism) in Bradyrhizobium sp. (strain BTAi1 / ATCC BAA-1182).
